An enzyme

[Reaction]
* (1) S-adenosyl-L-methionine + sterigmatocystin = S-adenosyl-L-homocysteine + 8-O-methylsterigmatocystin
* (2) S-adenosyl-L-methionine + dihydrosterigmatocystin = S-adenosyl-L-homocysteine + 8-O-methyldihydrosterigmatocystin

[Reactions in KEGG]
* S-Adenosyl-L-methionine + Sterigmatocystin <=> S-Adenosyl-L-homocysteine + O-Methylsterigmatocystin (R03111)
* S-Adenosyl-L-methionine + Dihydrosterigmatocystin <=> S-Adenosyl-L-homocysteine + Dihydro-O-methylsterigmatocystin (R10307)

[Substrates]
* S-adenosyl-L-methionine; sterigmatocystin; dihydrosterigmatocystin

[Products]
* S-adenosyl-L-homocysteine; 8-O-methylsterigmatocystin; 8-O-methyldihydrosterigmatocystin

[Pathways]
* Aflatoxin biosynthesis (map00254)
* Metabolic pathways (map01100)
* Biosynthesis of secondary metabolites (map01110)

The enzyme described above: sterigmatocystin 8-O-methyltransferase
EC 2.1.1.110
Class: Transferases > Transferring one-carbon groups > Methyltransferases
Systematic name: S-adenosyl-L-methionine:sterigmatocystin 8-O-methyltransferase
Also called: sterigmatocystin methyltransferase; O-methyltransferase II; sterigmatocystin 7-O-methyltransferase (incorrect); S-adenosyl-L-methionine:sterigmatocystin 7-O-methyltransferase (incorrect); OmtA

[Comment]
* Dihydrosterigmatocystin can also act as acceptor. Involved in the biosynthesis of aflatoxins in fungi.

[Orthologs]
* sterigmatocystin 8-O-methyltransferase (OMTA, K17650)

[History]
* EC 2.1.1.110 created 1992, modified 2005, modified 2013

[References]
* Bhatnagar D et al. Identification of O-methylsterigmatocystin as an aflatoxin B1 and G1 precursor in Aspergillus parasiticus. Appl Environ Microbiol 53:1028-33 (1987) PMID:3111363
* Yabe K et al. Two distinct O-methyltransferases in aflatoxin biosynthesis. Appl Environ Microbiol 55:2172-7 (1989) PMID:2802602
* Yu J et al. Cloning and characterization of a cDNA from Aspergillus parasiticus encoding an O-methyltransferase involved in aflatoxin biosynthesis. Appl Environ Microbiol 59:3564-71 (1993) PMID:8285664
* Lee LW et al. Function of native OmtA in vivo and expression and distribution of this protein in colonies of Aspergillus parasiticus. Appl Environ Microbiol 68:5718-27 (2002) PMID:12406770
